MNXR97457: Inosine diphosphate phosphatase

Reaction: dIMP (MNXM1922) + H(+) (MNXM1) + phosphate (MNXM9) = dIDP (MNXM2174) + H2O (WATER)
Mass and charge balanced.
Compounds:
- dIMP (MNXM1922; chebi:61194), C10H11N4O7P, charge -2, SMILES O=C1NC=NC2=C1N=CN2[C@H]1C[C@H](O)[C@@H](COP(=O)([O-])[O-])O1
- H(+) (MNXM1; mnx:PROTON), H, charge 1, SMILES [H+]
- phosphate (MNXM9; chebi:43474), HO4P, charge -2, SMILES [H]OP(=O)([O-])[O-]
- dIDP (MNXM2174; chebi:62286), C10H11N4O10P2, charge -3, SMILES O=C1NC=NC2=C1N=CN2[C@H]1C[C@H](O)[C@@H](COP(=O)([O-])OP(=O)([O-])[O-])O1
- H2O (WATER; mnx:WATER), H2O, charge 0, SMILES [H]O[H]
EC numbers: 3.6.1.64 (inosine diphosphate phosphatase)

The same reaction in each source database:
- BiGG DIDP (Inosine diphosphate phosphatase): DIMP C10H12N4O7P + H+ + Phosphate = DIDP; 2'-deoxyinosine-5'-diphosphate(3-) + H2O H2O
- KEGG R10235 (deoxyinosine diphosphate phosphatase): dIDP + H2O <=> 2'-Deoxyinosine 5'-phosphate + Orthophosphate
- MetaCyc RXN-14004: dIDP + H2O => dIMP + phosphate + H+
- Rhea 35211: dIDP + H2O = dIMP + phosphate + H(+)
- ModelSEED rxn40093 (deoxyinosine diphosphate phosphatase): H2O + dIDP = Phosphate + 2 H+ + dIMP
